Reaction: L-Dihydroorotate + Menadione <-> Orotate + Menadiol (SABIO-RK)
MetaNetX Reaction: MNXR129438

Bacillus subtilis: dihydroorotate dehydrogenase (quinone) (EC 1.3.5.2).
  - L-Dihydroorotate + Menadione => Orotate + Menadiol; recombinant; pH 8, 22 °C; Km(L-Dihydroorotate) 3.17e-05 ± 4.3e-06 M, concentration(L-Dihydroorotate) 0 to 0.0033 M, Vmax 0.0008283 ± 2.667e-05 mol s^-1 g^-1, concentration(Menadione) 0.00038 M
  - L-Dihydroorotate + Menadione => Orotate + Menadiol; recombinant; pH 8, 22 °C; Km(L-Dihydroorotate) 0.000513 ± 2.45e-05 M, Vmax 7.467e-05 ± 1e-06 mol s^-1 g^-1, concentration(L-Dihydroorotate) 0 to 0.0033 M, concentration(Menadione) 0.00038 M
Bos taurus: dihydroorotate dehydrogenase (quinone) (EC 1.3.5.2).
  - L-Dihydroorotate + Menadione => Orotate + Menadiol; rate law Michaelis-Menten; pH 7.8, 37 °C; concentration(L-Dihydroorotate) 1.8e-05 M, Km(Menadione) 0.0001843 ± 2.81e-05 M, kcat 18.3 ± 0.9 s^-1, concentration(Menadione) 6e-06 to 0.0004 M
Enterococcus faecalis: dihydroorotate dehydrogenase (quinone) (EC 1.3.5.2), pyrDA (P59626). Source: A second dihydroorotate dehydrogenase (Type A) of the human pathogen Enterococcus faecalis: expression, purification, and steady-state kinetic mechanism (PMID 10775458).
  - Menadione + L-Dihydroorotate => Orotate + Menadiol; rate law Ping Pong; recombinant; pH 7.5, 25 °C; Km(L-Dihydroorotate) 5.95e-05 ± 6.6e-06 M, kcat/Km(L-Dihydroorotate) 5.1e+06 ± 3e+05 M^-1 s^-1, concentration(Menadione) 0 to 0.0002 M, kcat 29.8 ± 2.1 s^-1, concentration(L-Dihydroorotate) 3e-05 to 0.0002 M
  - Menadione + L-Dihydroorotate => Menadiol + Orotate; rate law Ping Pong; recombinant; pH 7.5, 25 °C; concentration(L-Dihydroorotate) 3e-05 to 0.0002 M, kcat 55 ± 5 s^-1, Km(Menadione) 0.000103 ± 8e-06 M, concentration(Menadione) 4e-05 to 0.0002 M, Km(L-Dihydroorotate) 0.000115 ± 9e-06 M
  - L-Dihydroorotate + Menadione => Menadiol + Orotate; rate law Competitive product inhibition; recombinant; pH 7.5, 25 °C; Ki(Orotate) 3.48e-05 ± 3.9e-06 M, kcat 55 ± 5 s^-1, concentration(Orotate) 0 to 0.0002 M, concentration(L-Dihydroorotate) 2.5e-05 to 0.0002 M, Km(L-Dihydroorotate) 0.000115 ± 9e-06 M
  - L-Dihydroorotate + Menadione => Menadiol + Orotate; rate law Noncompetitive product inhibition; recombinant; pH 7.5, 25 °C; concentration(Menadione) 2.5e-05 to 0.0002 M, Ki(Orotate) 0.000232 ± 4.1e-05 M, Km(Menadione) 0.000103 ± 8e-06 M, Ki(Orotate) 9.89e-05 ± 2.4e-05 M, kcat 55 ± 5 s^-1, concentration(Orotate) 0 to 0.0005 M
  - Menadione + L-Dihydroorotate => Orotate + Menadiol; inhibited by Barbiturate; rate law Competitive inhibition; recombinant; pH 7.5, 25 °C; concentration(L-Dihydroorotate) 2.5e-05 to 0.0002 M, Km(L-Dihydroorotate) 0.000115 ± 9e-06 M, Ki(Barbiturate) 0.003 ± 0.0004 M, concentration(Barbiturate) 0 to 0.006 M, kcat 55 ± 5 s^-1
  - Menadione + L-Dihydroorotate => Orotate + Menadiol; inhibited by Barbiturate; rate law Uncompetitive inhibition; recombinant; pH 7.5, 25 °C; concentration(Menadione) 2.5e-05 to 0.0002 M, Ki(Barbiturate) 0.0036 ± 0.0003 M, Km(Menadione) 0.000103 ± 8e-06 M, concentration(Barbiturate) 0 to 0.006 M, kcat 55 ± 5 s^-1
Escherichia coli: dihydroorotate dehydrogenase (quinone) (EC 1.3.5.2), pyrD (P0A7E1). Source: Insight into the chemistry of flavin reduction and oxidation in Escherichia coli dihydroorotate dehydrogenase obtained by rapid reaction studies (PMID 11284694).
  - Menadione + L-Dihydroorotate => Orotate + Menadiol; recombinant; pH 8.5, 4 °C; concentration(unknown compound) 6.9e-06 M, concentration(Menadione) 0.0002 M, concentration(L-Dihydroorotate) 0.001 M, kcat 19.7 s^-1
Escherichia coli: dihydroorotate dehydrogenase (fumarate) (EC 1.3.98.1). Source: The activity of Escherichia coli dihydroorotate dehydrogenase is dependent on a conserved loop identified by sequence homology, mutagenesis, and limited proteolysis (PMID 10074342).
  - Menadione + L-Dihydroorotate => Orotate + Menadiol; cofactor Riboflavin-5-phosphate; concentration(L-Dihydroorotate) 0.0005 M, concentration(Menadione) 2e-05 M, specific enz. activity 0.0002417 ± 1.5e-05 mol s^-1 g^-1
Lactococcus lactis: dihydroorotate dehydrogenase (fumarate) (EC 1.3.98.1). Source: The activity of Escherichia coli dihydroorotate dehydrogenase is dependent on a conserved loop identified by sequence homology, mutagenesis, and limited proteolysis (PMID 10074342).
  - Menadione + L-Dihydroorotate => Menadiol + Orotate; cofactor Riboflavin-5-phosphate
Rattus norvegicus: dihydroorotate dehydrogenase (quinone) (EC 1.3.5.2), Dhodh (Q63707). Source: The cellular location of dihydroorotate dehydrogenase: relation to de novo biosynthesis of pyrimidines (PMID 184741).
  - Menadione + L-Dihydroorotate => Menadiol + Orotate; tissue liver; rate law Michaelis-Menten; pH 7.4, 37 °C; Vmax 7.667e-08 to 8.333e-08 mol s^-1 g^-1, concentration(Menadione) 0.00038 M, concentration(L-Dihydroorotate) 0 to 0.0005 M, Km(L-Dihydroorotate) 5.2e-06 ± 6e-07 M, specific enz. activity 3.083e-08 to 3.217e-08 mol s^-1 g^-1
  - Menadione + L-Dihydroorotate => Orotate + Menadiol; tissue liver; rate law Competitive product inhibition; pH 7.4, 37 °C; Ki(Orotate) 8.4e-06 M, concentration(L-Dihydroorotate) 0 to 0.0005 M, concentration(Orotate) 0 to 8.33e-05 M, Km(L-Dihydroorotate) 5.2e-06 ± 6e-07 M, Vmax 7.667e-08 to 8.333e-08 mol s^-1 g^-1, concentration(Menadione) 0.00038 M
  - Menadione + L-Dihydroorotate => Orotate + Menadiol; tissue liver; inhibited by D-Dihydroorotate; rate law Competitive inhibition; pH 7.4, 37 °C; Vmax 7.667e-08 to 8.333e-08 mol s^-1 g^-1, Ki(D-Dihydroorotate) 0.0014 M, concentration(D-Dihydroorotate) 0 to 0.00833 M, Km(L-Dihydroorotate) 5.2e-06 ± 6e-07 M, concentration(Menadione) 0.00038 M, concentration(L-Dihydroorotate) 0 to 0.0005 M
  - Menadione + L-Dihydroorotate => Orotate + Menadiol; tissue liver; inhibited by Barbiturate; rate law Competitive inhibition; pH 7.4, 37 °C; concentration(L-Dihydroorotate) 0 to 0.0005 M, Ki(Barbiturate) 5.6e-05 M, concentration(Menadione) 0.00038 M, Km(L-Dihydroorotate) 5.2e-06 ± 6e-07 M, Vmax 7.667e-08 to 8.333e-08 mol s^-1 g^-1
  - Menadione + L-Dihydroorotate => Menadiol + Orotate; tissue liver; inhibited by 2,4-Dinitrophenol; rate law Noncompetitive inhibition; pH 7.4, 37 °C; concentration(Menadione) 0.00038 M, Vmax 7.667e-08 to 8.333e-08 mol s^-1 g^-1, Ki(2,4-Dinitrophenol) 0.00018 M, concentration(L-Dihydroorotate) 0 to 0.0005 M, Km(L-Dihydroorotate) 5.2e-06 ± 6e-07 M